A logical model

- b1062 [cell]: initial 0; levels 0-1
- b2422 [cell]: initial 0; levels 0-1
- b1262 [cell]: initial 0; levels 0-1
- M_na1_b [b]: initial 0; levels 0-2. STATE 0:[0,0] STATE 1:]0,+inf[ STATE 2:ND
- b3357 [cell]: initial 0; levels 0-1
- b0621 [cell]: initial 0; levels 0-1
- b1746 [cell]: initial 0; levels 0-1
- b0734 [cell]: initial 0; levels 0-1
- b0733 [cell]: initial 0; levels 0-1
- M_xtsn_b [b]: initial 0; levels 0-2. STATE 0:[0,0] STATE 1:]0,+inf[ STATE 2:ND
- b0341 [cell]: initial 0; levels 0-1
- M_fe2_b [b]: initial 0; levels 0-2. STATE 0:[0,0] STATE 1:]0,+inf[ STATE 2:ND
- b0038 [cell]: initial 0; levels 0-1
- b3124 [cell]: initial 0; levels 0-1
- M_cbi_b [cell]: initial 0; levels 0-1
- b0698 [cell]: initial 0; levels 0-1
- b2600 [cell]: initial 0; levels 0-1
- b1091 [cell]: initial 0; levels 0-1
- b1900 [cell]: initial 0; levels 0-1
- b1015 [cell]: initial 0; levels 0-1
- b0368 [cell]: initial 0; levels 0-1
- b2926 [cell]: initial 0; levels 0-1
- b3894 [cell]: initial 0; levels 0-1
- b1223 [cell]: initial 0; levels 0-1
- b2720 [cell]: initial 0; levels 0-1
- b1190 [cell]: initial 0; levels 0-1
- b4239 [cell]: initial 0; levels 0-1
- b2239 [cell]: initial 0; levels 0-1
- b3893 [cell]: initial 0; levels 0-1
- b1901 [cell]: initial 0; levels 0-1
- b1594 [cell]: initial 0; levels 0-1
- b0077 [cell]: initial 0; levels 0-1
- b3126 [cell]: initial 0; levels 0-1
- b0062 [cell]: initial 0; levels 0-1
- b2904 [cell]: initial 0; levels 0-1
- b3727 [cell]: initial 0; levels 0-1
- b0974 [cell]: initial 0; levels 0-1
- b2976 [cell]: initial 0; levels 0-1
- b3454 [cell]: initial 0; levels 0-1
- M_ppa_b [cell]: initial 0; levels 0-1
- b0167 [cell]: initial 0; levels 0-1
- M_ins_b [b]: initial 0; levels 0-2. STATE 0:[0,0] STATE 1:]0,+inf[ STATE 2:ND
- b1524 [cell]: initial 0; levels 0-1
- b0032 [cell]: initial 0; levels 0-1
- b3653 [cell]: initial 0; levels 0-1
- b3092 [cell]: initial 0; levels 0-1
- b3902 [cell]: initial 0; levels 0-1
- R_MNNH [b]: initial 0; levels 0-3. STATE 0:]-inf,0[ STATE 1:[0,0] STATE 2:]0,+inf[ STATE 3:ND
- b2975 [cell]: initial 0; levels 0-1
- b2987 [cell]: initial 0; levels 0-1
- b3960 [cell]: initial 0; levels 0-1
- b4118 [cell]: initial 0; levels 0-1
- b4133 [cell]: initial 0; levels 0-1
- M_pyr_b [b]: initial 0; levels 0-2. STATE 0:[0,0] STATE 1:]0,+inf[ STATE 2:ND
- b1748 [cell]: initial 0; levels 0-1
- b2476 [cell]: initial 0; levels 0-1
- b0504 [cell]: initial 0; levels 0-1
- b1109 [cell]: initial 0; levels 0-1
- b1897 [cell]: initial 0; levels 0-1
- b2841 [cell]: initial 0; levels 0-1
- b4111 [cell]: initial 0; levels 0-1
- b4381 [cell]: initial 0; levels 0-1
- b4123 [cell]: initial 0; levels 0-1
- b1827 [cell]: initial 0; levels 0-1
- b3564 [cell]: initial 0; levels 0-1
- b2307 [cell]: initial 0; levels 0-1
- b3528 [cell]: initial 0; levels 0-1
- CRP_noMAN [cell]: initial 0; levels 0-1
- b2149 [cell]: initial 0; levels 0-1
- b3692 [cell]: initial 0; levels 0-1
- b4035 [cell]: initial 0; levels 0-1
- b0349 [cell]: initial 0; levels 0-1
- b0612 [cell]: initial 0; levels 0-1
- b2839 [cell]: initial 0; levels 0-1
- b2240 [cell]: initial 0; levels 0-1
- b2751 [cell]: initial 0; levels 0-1
- b1260 [cell]: initial 0; levels 0-1
- b2224 [cell]: initial 0; levels 0-1
- M_arg__L_b [b]: initial 0; levels 0-2. STATE 0:[0,0] STATE 1:]0,+inf[ STATE 2:ND
- M_maltttr_b [b]: initial 0; levels 0-2. STATE 0:[0,0] STATE 1:]0,+inf[ STATE 2:ND
- b1093 [cell]: initial 0; levels 0-1
- b3904 [cell]: initial 0; levels 0-1
- b2219 [cell]: initial 0; levels 0-1
- b1189 [cell]: initial 0; levels 0-1
- b1521 [cell]: initial 0; levels 0-1
- b0074 [cell]: initial 0; levels 0-1
- b3868 [cell]: initial 0; levels 0-1
- b3906 [cell]: initial 0; levels 0-1
- b0031 [cell]: initial 0; levels 0-1
- b2905 [cell]: initial 0; levels 0-1
- b4323 [cell]: initial 0; levels 0-1
- b2278 [cell]: initial 0; levels 0-1
- b4264 [cell]: initial 0; levels 0-1
- b3691 [cell]: initial 0; levels 0-1
- b3415 [cell]: initial 0; levels 0-1
- b3744 [cell]: initial 0; levels 0-1
- M_asn__L_b [b]: initial 0; levels 0-2. STATE 0:[0,0] STATE 1:]0,+inf[ STATE 2:ND
- M_fru_b [b]: initial 0; levels 0-2. STATE 0:[0,0] STATE 1:]0,+inf[ STATE 2:ND
- M_phe__L_b [b]: initial 0; levels 0-3. STATE 0:[0,0] STATE 1:]0,10] STATE 2:]10,+inf[ STATE 3:ND
- b0116 [cell]: initial 0; levels 0-1
- b1819 [cell]: initial 0; levels 0-1
- b4265 [cell]: initial 0; levels 0-1
- b4054 [cell]: initial 0; levels 0-1
- b3416 [cell]: initial 0; levels 0-1
- b0615 [cell]: initial 0; levels 0-1
- b0973 [cell]: initial 0; levels 0-1
- b1747 [cell]: initial 0; levels 0-1
- b3500 [cell]: initial 0; levels 0-1
- b1732 [cell]: initial 0; levels 0-1
- R_ALTRH [b]: initial 0; levels 0-3. STATE 0:]-inf,0[ STATE 1:[0,0] STATE 2:]0,+inf[ STATE 3:ND
- b3116 [cell]: initial 0; levels 0-1

Logical rules
- b0116 [cell]: otherwise 1
- b0118 [cell]: otherwise 1
- b0506 [cell]: otherwise 0
- b2415 [cell]: otherwise 1
- b2416 [cell]: otherwise 1
- b2417 [cell]: otherwise 1
- b2706 [cell]: otherwise 1
- b2797 [cell]: otherwise 1
- b2926 [cell]: otherwise 1
- b3202 [cell]: otherwise 1
- b3869 [cell]: otherwise 1
- b0002 [cell]: level 1 if not (M_thr__L_b = 1 or M_ile__L_b = 1); otherwise 0
   inputs: M_thr__L_b [b] (activates), M_ile__L_b [b] (activates)
- b0003 [cell]: level 1 if not (M_thr__L_b = 1 or M_ile__L_b = 1); otherwise 0
   inputs: M_thr__L_b [b] (activates), M_ile__L_b [b] (activates)
- b0004 [cell]: level 1 if not (M_thr__L_b = 1 or M_ile__L_b = 1); otherwise 0
   inputs: M_thr__L_b [b] (activates), M_ile__L_b [b] (activates)
- b0019 [cell]: level 1 if b0020 = 1 or b2741 = 1; otherwise 0
   inputs: b0020 [cell] (activates), b2741 [cell] (activates)
- b0020 [cell]: level 1 if M_na1_b = 1; otherwise 0
   inputs: M_na1_b [b] (activates)
- b0031 [cell]: level 1 if not (M_lys__L_b = 1); otherwise 0
   inputs: M_lys__L_b [b] (activates)
- b0032 [cell]: level 1 if not (b3237 = 1); otherwise 0
   inputs: b3237 [cell] (activates)
- b0033 [cell]: level 1 if not (b3237 = 1); otherwise 0
   inputs: b3237 [cell] (activates)
- b0034 [cell]: level 1 if b1334 = 1 and b3357 = 1 and not (b1221 = 1); otherwise 0
   inputs: b1221 [cell] (activates), b1334 [cell] (activates), b3357 [cell] (activates)
- b0036 [cell]: level 1 if b3357 = 1 and b0034 = 1; otherwise 0
   inputs: b0034 [cell] (activates), b3357 [cell] (activates)
- b0038 [cell]: level 1 if b3357 = 1 and b0034 = 1; otherwise 0
   inputs: b0034 [cell] (activates), b3357 [cell] (activates)
- b0040 [cell]: level 1 if b3357 = 1 and b0034 = 1; otherwise 0
   inputs: b0034 [cell] (activates), b3357 [cell] (activates)
- b0052 [cell]: level 1 if b2573 = 1; otherwise 0
   inputs: b2573 [cell] (activates)
- b0061 [cell]: level 1 if b0064 = 1 or b0064 = 1 and b3357 = 1; otherwise 0
   inputs: b0064 [cell] (activates), b3357 [cell] (activates)
- b0062 [cell]: level 1 if b0064 = 1 or b0064 = 1 and b3357 = 1; otherwise 0
   inputs: b0064 [cell] (activates), b3357 [cell] (activates)
- b0063 [cell]: level 1 if b0064 = 1 or b0064 = 1 and b3357 = 1; otherwise 0
   inputs: b0064 [cell] (activates), b3357 [cell] (activates)
- b0064 [cell]: level 1 if M_arab__L_b = 1; otherwise 0
   inputs: M_arab__L_b [b] (activates)
- b0071 [cell]: level 1 if not (M_leu__L_b = 1) or b0889 = 1; otherwise 0
   inputs: M_leu__L_b [b] (activates), b0889 [cell] (activates)
- b0072 [cell]: level 1 if not (M_leu__L_b = 1) or b0889 = 1; otherwise 0
   inputs: M_leu__L_b [b] (activates), b0889 [cell] (activates)
- b0073 [cell]: level 1 if not (M_leu__L_b = 1) or b0889 = 1; otherwise 0
   inputs: M_leu__L_b [b] (activates), b0889 [cell] (activates)
- b0074 [cell]: level 1 if not (M_leu__L_b = 1) or b0889 = 1; otherwise 0
   inputs: M_leu__L_b [b] (activates), b0889 [cell] (activates)
- b0077 [cell]: level 1 if b0889 = 1 and not (M_leu__L_b = 1); otherwise 0
   inputs: M_leu__L_b [b] (activates), b0889 [cell] (activates)
- b0078 [cell]: level 1 if b0889 = 1 and not (M_leu__L_b = 1); otherwise 0
   inputs: M_leu__L_b [b] (activates), b0889 [cell] (activates)
- b0080 [cell]: level 1 if not (Surplus_FDP = 1); otherwise 0
   inputs: Surplus_FDP [cell] (activates)
- b0104 [cell]: level 1 if not (M_gln__L_b = 1 or M_gua_b = 1); otherwise 0
   inputs: M_gln__L_b [b] (activates), M_gua_b [b] (activates)
- b0112 [cell]: level 1 if not (b1323 = 1 and (M_phe__L_b = 1 or M_phe__L_b = 2 or M_tyr__L_b = 1 or M_trp__L_b = 1)); otherwise 0
   inputs: b1323 [cell] (activates), M_tyr__L_b [b] (activates), M_phe__L_b [b] (activates), M_trp__L_b [b] (activates)
- b0113 [cell]: level 1 if not (Surplus_PYR = 1); otherwise 0
   inputs: Surplus_PYR [cell] (activates)
- b0114 [cell]: level 1 if not (b0113 = 1) or b3261 = 1; otherwise 0
   inputs: b3261 [cell] (activates), b0113 [cell] (activates)
- b0115 [cell]: level 1 if not (b0113 = 1) or b3261 = 1; otherwise 0
   inputs: b3261 [cell] (activates), b0113 [cell] (activates)
- b0124 [cell]: level 1 if not (b3357 = 1); otherwise 0
   inputs: b3357 [cell] (activates)
- b0125 [cell]: level 1 if b3357 = 1; otherwise 0
   inputs: b3357 [cell] (activates)
- b0162 [cell]: level 1 if M_glcr_b = 1 or M_galct__D_b = 1; otherwise 0
   inputs: M_galct__D_b [b] (activates), M_glcr_b [b] (activates)
- b0167 [cell]: level 1 if b0889 = 1; otherwise 0
   inputs: b0889 [cell] (activates)
- b0180 [cell]: level 1 if not (Stringent = 1) or b3912 = 1 or b2573 = 1 or FadR2 = 1; otherwise 0
   inputs: b2573 [cell] (activates), b3912 [cell] (activates), Stringent [env] (activates), FadR2 [cell] (activates)
- b0197 [cell]: level 1 if not (b3938 = 1); otherwise 0
   inputs: b3938 [cell] (activates)
- b0198 [cell]: level 1 if not (b3938 = 1); otherwise 0
   inputs: b3938 [cell] (activates)
- b0199 [cell]: level 1 if not (b3938 = 1); otherwise 0
   inputs: b3938 [cell] (activates)
- b0221 [cell]: level 1 if not (FadR2 = 1) or not (b4401 = 1); otherwise 0
   inputs: b4401 [cell] (activates), FadR2 [cell] (activates)
- b0273 [cell]: level 1 if not (b3237 = 1); otherwise 0
   inputs: b3237 [cell] (activates)
- b0312 [cell]: level 1 if not (b4401 = 1 or b0313 = 1); otherwise 0
   inputs: b0313 [cell] (activates), b4401 [cell] (activates)
- b0313 [cell]: level 1 if M_chol_b = 1; otherwise 0
   inputs: M_chol_b [b] (activates)
- b0314 [cell]: level 1 if not (b0313 = 1); otherwise 0
   inputs: b0313 [cell] (activates)
- b0331 [cell]: level 1 if M_ppa_b = 1; otherwise 0
   inputs: M_ppa_b [cell] (activates)
- b0333 [cell]: level 1 if M_ppa_b = 1; otherwise 0
   inputs: M_ppa_b [cell] (activates)
- b0334 [cell]: level 1 if M_ppa_b = 1; otherwise 0
   inputs: M_ppa_b [cell] (activates)
- b0335 [cell]: level 1 if M_ppa_b = 1; otherwise 0
   inputs: M_ppa_b [cell] (activates)
- b0336 [cell]: level 1 if not (b1658 = 1) or NRI_hi = 1; otherwise 0
   inputs: b1658 [cell] (activates), NRI_hi [cell] (activates)
- b0337 [cell]: level 1 if not (b1658 = 1) or NRI_hi = 1; otherwise 0
   inputs: b1658 [cell] (activates), NRI_hi [cell] (activates)
- b0338 [cell]: level 1 if M_cynt_b = 1; otherwise 0
   inputs: M_cynt_b [b] (activates)
- b0340 [cell]: level 1 if b0338 = 1; otherwise 0
   inputs: b0338 [cell] (activates)
- b0341 [cell]: level 1 if M_cynt_b = 1; otherwise 0
   inputs: M_cynt_b [b] (activates)
- b0343 [cell]: level 1 if CRP_noGLC = 1 and not (b0345 = 1); otherwise 0
   inputs: CRP_noGLC [cell] (activates), b0345 [cell] (activates)
- b0344 [cell]: level 1 if CRP_noGLC = 1 and not (b0345 = 1); otherwise 0
   inputs: CRP_noGLC [cell] (activates), b0345 [cell] (activates)
- b0345 [cell]: level 1 if not (M_lcts_b = 1); otherwise 0
   inputs: M_lcts_b [b] (activates)
- b0346 [cell]: level 1 if M_3hpppn_b = 1; otherwise 0
   inputs: M_3hpppn_b [b] (activates)
- b0347 [cell]: level 1 if b0346 = 1; otherwise 0
   inputs: b0346 [cell] (activates)
- b0348 [cell]: level 1 if b0346 = 1; otherwise 0
   inputs: b0346 [cell] (activates)
- b0349 [cell]: level 1 if b0346 = 1; otherwise 0
   inputs: b0346 [cell] (activates)
- b0350 [cell]: level 1 if b0346 = 1; otherwise 0
   inputs: b0346 [cell] (activates)
- b0351 [cell]: level 1 if b0346 = 1; otherwise 0
   inputs: b0346 [cell] (activates)
- b0352 [cell]: level 1 if b0346 = 1; otherwise 0
   inputs: b0346 [cell] (activates)
- b0365 [cell]: level 1 if b1987 = 1 and b1275 = 1; otherwise 0
   inputs: b1275 [cell] (activates), b1987 [cell] (activates)
- b0366 [cell]: level 1 if b1987 = 1 and b1275 = 1; otherwise 0
   inputs: b1275 [cell] (activates), b1987 [cell] (activates)
- b0367 [cell]: level 1 if b1987 = 1 and b1275 = 1; otherwise 0
   inputs: b1275 [cell] (activates), b1987 [cell] (activates)
- b0368 [cell]: level 1 if b1987 = 1 and b1275 = 1; otherwise 0
   inputs: b1275 [cell] (activates), b1987 [cell] (activates)
- b0388 [cell]: level 1 if not (b1323 = 1 and M_tyr__L_b = 1 or b1323 = 1 and M_tyr__L_b = 1 and b4393 = 1); otherwise 0
   inputs: b1323 [cell] (activates), b4393 [cell] (activates), M_tyr__L_b [b] (activates)
- b0399 [cell]: level 1 if b0400 = 1; otherwise 0
   inputs: b0400 [cell] (activates)
- b0400 [cell]: level 1 if M_pi_b = 0; otherwise 0
   inputs: M_pi_b [b] (activates)
- b0403 [cell]: level 1 if b3418 = 1; otherwise 0
   inputs: b3418 [cell] (activates)
- b0428 [cell]: level 1 if not (b4401 = 1 or b1334 = 1); otherwise 0
   inputs: b1334 [cell] (activates), b4401 [cell] (activates)
- b0429 [cell]: level 1 if not (b4401 = 1 or b1334 = 1); otherwise 0
   inputs: b1334 [cell] (activates), b4401 [cell] (activates)
- b0430 [cell]: level 1 if not (b4401 = 1 or b1334 = 1); otherwise 0
   inputs: b1334 [cell] (activates), b4401 [cell] (activates)
- b0431 [cell]: level 1 if not (b4401 = 1 or b1334 = 1); otherwise 0
   inputs: b1334 [cell] (activates), b4401 [cell] (activates)
- b0432 [cell]: level 1 if not (b4401 = 1 or b1334 = 1); otherwise 0
   inputs: b1334 [cell] (activates), b4401 [cell] (activates)
- b0504 [cell]: level 1 if not (M_o2_b = 1) and not (b0506 = 1) and not (M_nh4_b = 1 or M_nh4_b = 2); otherwise 0
   inputs: M_nh4_b [b] (activates), b0506 [cell] (activates), M_o2_b [b] (activates)
- b0505 [cell]: level 1 if not (b0506 = 1); otherwise 0
   inputs: b0506 [cell] (activates)
- b0507 [cell]: level 1 if not (b0506 = 1); otherwise 0
   inputs: b0506 [cell] (activates)
- b0509 [cell]: level 1 if not (b0506 = 1); otherwise 0
   inputs: b0506 [cell] (activates)
- b0512 [cell]: level 1 if not (b0506 = 1); otherwise 0
   inputs: b0506 [cell] (activates)
- b0514 [cell]: level 1 if not (b0506 = 1); otherwise 0
   inputs: b0506 [cell] (activates)
- b0516 [cell]: level 1 if b0504 = 1; otherwise 0
   inputs: b0504 [cell] (activates)
- b0522 [cell]: level 1 if not (b1658 = 1); otherwise 0
   inputs: b1658 [cell] (activates)
- b0523 [cell]: level 1 if not (b1658 = 1); otherwise 0
   inputs: b1658 [cell] (activates)
- b0564 [cell]: level 1 if not (b0620 = 1); otherwise 0
   inputs: b0620 [cell] (activates)
- b0583 [cell]: level 1 if not (b0683 = 1); otherwise 0
   inputs: b0683 [cell] (activates)
- b0593 [cell]: level 1 if not (b0683 = 1); otherwise 0
   inputs: b0683 [cell] (activates)
- b0594 [cell]: level 1 if not (b0683 = 1); otherwise 0
   inputs: b0683 [cell] (activates)
- b0595 [cell]: level 1 if not (b0683 = 1); otherwise 0
   inputs: b0683 [cell] (activates)
- b0596 [cell]: level 1 if not (b0683 = 1); otherwise 0
   inputs: b0683 [cell] (activates)
- b0612 [cell]: level 1 if b0620 = 1 and not (M_o2_b = 1); otherwise 0
   inputs: b0620 [cell] (activates), M_o2_b [b] (activates)
- b0615 [cell]: level 1 if b0620 = 1; otherwise 0
   inputs: b0620 [cell] (activates)
- b0616 [cell]: level 1 if b0620 = 1; otherwise 0
   inputs: b0620 [cell] (activates)
- b0617 [cell]: level 1 if b0620 = 1; otherwise 0
   inputs: b0620 [cell] (activates)
- b0619 [cell]: level 1 if M_cit_b = 1; otherwise 0
   inputs: M_cit_b [b] (activates)
- b0620 [cell]: level 1 if b0619 = 1; otherwise 0
   inputs: b0619 [cell] (activates)
- b0621 [cell]: level 1 if b1334 = 1 or b4401 = 1; otherwise 0
   inputs: b1334 [cell] (activates), b4401 [cell] (activates)
- b0652 [cell]: level 1 if not (M_glc__D_b = 1); otherwise 0
   inputs: M_glc__D_b [b] (activates)
- b0653 [cell]: level 1 if not (M_glc__D_b = 1); otherwise 0
   inputs: M_glc__D_b [b] (activates)
- b0654 [cell]: level 1 if not (M_glc__D_b = 1); otherwise 0
   inputs: M_glc__D_b [b] (activates)
- b0655 [cell]: level 1 if not (M_glc__D_b = 1); otherwise 0
   inputs: M_glc__D_b [b] (activates)
- b0676 [cell]: level 1 if not (M_acgam_b = 1 or R_AGDC = 2); otherwise 0
   inputs: M_acgam_b [b] (activates), R_AGDC [b] (activates)
- b0677 [cell]: level 1 if not (b0676 = 1); otherwise 0
   inputs: b0676 [cell] (activates)
- b0678 [cell]: level 1 if not (b0676 = 1) or M_gam_b = 1; otherwise 0
   inputs: b0676 [cell] (activates), M_gam_b [b] (activates)
- b0679 [cell]: level 1 if not (b0676 = 1); otherwise 0
   inputs: b0676 [cell] (activates)
- b0683 [cell]: level 1 if M_fe2_b = 1 and (b3961 = 1 or b4062 = 1); otherwise 0
   inputs: b3961 [cell] (activates), M_fe2_b [b] (activates), b4062 [cell] (activates)
- b0694 [cell]: level 1 if b0695 = 1; otherwise 0
   inputs: b0695 [cell] (activates)
- b0695 [cell]: level 1 if not (M_k_b = 1); otherwise 0
   inputs: M_k_b [b] (activates)
- b0696 [cell]: level 1 if b0694 = 1; otherwise 0
   inputs: b0694 [cell] (activates)
- b0697 [cell]: level 1 if b0694 = 1; otherwise 0
   inputs: b0694 [cell] (activates)
- b0698 [cell]: level 1 if b0694 = 1; otherwise 0
   inputs: b0694 [cell] (activates)
- b0721 [cell]: level 1 if not (b4401 = 1 or b1334 = 1) or b3357 = 1 or b3261 = 1; otherwise 0
   inputs: b3261 [cell] (activates), b1334 [cell] (activates), b3357 [cell] (activates), b4401 [cell] (activates)
- b0722 [cell]: level 1 if not (b4401 = 1 or b1334 = 1) or b3357 = 1 or b3261 = 1; otherwise 0
   inputs: b3261 [cell] (activates), b1334 [cell] (activates), b3357 [cell] (activates), b4401 [cell] (activates)
- b0723 [cell]: level 1 if not (b4401 = 1 or b1334 = 1) or b3357 = 1 or b3261 = 1; otherwise 0
   inputs: b3261 [cell] (activates), b1334 [cell] (activates), b3357 [cell] (activates), b4401 [cell] (activates)
- b0724 [cell]: level 1 if not (b4401 = 1 or b1334 = 1) or b3357 = 1 or b3261 = 1; otherwise 0
   inputs: b3261 [cell] (activates), b1334 [cell] (activates), b3357 [cell] (activates), b4401 [cell] (activates)
- b0733 [cell]: level 1 if not (b1334 = 1) or b4401 = 1; otherwise 0
   inputs: b1334 [cell] (activates), b4401 [cell] (activates)
- b0734 [cell]: level 1 if not (b1334 = 1) or b4401 = 1; otherwise 0
   inputs: b1334 [cell] (activates), b4401 [cell] (activates)
- b0754 [cell]: level 1 if not ((M_phe__L_b = 1 or M_phe__L_b = 2 or M_trp__L_b = 1) and b1323 = 1); otherwise 0
   inputs: b1323 [cell] (activates), M_phe__L_b [b] (activates), M_trp__L_b [b] (activates)
- b0757 [cell]: level 1 if not (M_glc__D_b = 1) and not (b2837 = 1 or b2151 = 1) or not (b4396 = 1); otherwise 0
   inputs: M_glc__D_b [b] (activates), b4396 [cell] (activates), b2837 [cell] (activates), b2151 [cell] (activates)
- b0758 [cell]: level 1 if not (M_glc__D_b = 1) and not (b2837 = 1 or b2151 = 1) or not (b4396 = 1); otherwise 0
   inputs: M_glc__D_b [b] (activates), b4396 [cell] (activates), b2837 [cell] (activates), b2151 [cell] (activates)
- b0759 [cell]: level 1 if not (M_glc__D_b = 1) and not (b2837 = 1 or b2151 = 1) or not (b4396 = 1); otherwise 0
   inputs: M_glc__D_b [b] (activates), b4396 [cell] (activates), b2837 [cell] (activates), b2151 [cell] (activates)
- b0774 [cell]: level 1 if not (b3973 = 1); otherwise 0
   inputs: b3973 [cell] (activates)
- b0775 [cell]: level 1 if not (b3973 = 1); otherwise 0
   inputs: b3973 [cell] (activates)
- b0776 [cell]: level 1 if not (b3973 = 1); otherwise 0
   inputs: b3973 [cell] (activates)
- b0778 [cell]: level 1 if not (b3973 = 1); otherwise 0
   inputs: b3973 [cell] (activates)
- b0840 [cell]: level 1 if not (R_PPM2 = 2 or R_PPM2 = 0); otherwise 0
   inputs: R_PPM2 [b] (activates)
- b0871 [cell]: level 1 if not (R_BIOMASS_Ecoli = 2) and b2741 = 1; otherwise 0
   inputs: R_BIOMASS_Ecoli [b] (activates), b2741 [cell] (activates)
- b0889 [cell]: level 1 if not (M_leu__L_b = 1); otherwise 0
   inputs: M_leu__L_b [b] (activates)
- b0894 [cell]: level 1 if b1334 = 1 and not (b1221 = 1); otherwise 0
   inputs: b1334 [cell] (activates), b1221 [cell] (activates)
- b0895 [cell]: level 1 if b1334 = 1 and not (b1221 = 1); otherwise 0
   inputs: b1334 [cell] (activates), b1221 [cell] (activates)
- b0896 [cell]: level 1 if b1334 = 1 and not (b1221 = 1); otherwise 0
   inputs: b1334 [cell] (activates), b1221 [cell] (activates)
- b0902 [cell]: level 1 if b4401 = 1 or b1334 = 1 and (b3357 = 1 or not (b1221 = 1)); otherwise 0
   inputs: b1221 [cell] (activates), b1334 [cell] (activates), b3357 [cell] (activates), b4401 [cell] (activates)
- b0903 [cell]: level 1 if b4401 = 1 or b1334 = 1 and (b3357 = 1 or not (b1221 = 1)); otherwise 0
   inputs: b1221 [cell] (activates), b1334 [cell] (activates), b3357 [cell] (activates), b4401 [cell] (activates)
- b0904 [cell]: level 1 if b4401 = 1 or b1334 = 1 and (b3357 = 1 or not (b1221 = 1)); otherwise 0
   inputs: b1221 [cell] (activates), b1334 [cell] (activates), b3357 [cell] (activates), b4401 [cell] (activates)
- b0907 [cell]: level 1 if b0889 = 1 or not (b3357 = 1); otherwise 0
   inputs: b3357 [cell] (activates), b0889 [cell] (activates)
- b0931 [cell]: level 1 if not (b4390 = 1); otherwise 0
   inputs: b4390 [cell] (activates)
- b0945 [cell]: level 1 if not (M_csn_b = 1) or M_gua_b = 1 or not (b1658 = 1); otherwise 0
   inputs: b1658 [cell] (activates), M_gua_b [b] (activates), M_csn_b [b] (activates)
- b0954 [cell]: level 1 if not (Stringent = 1) or b3912 = 1 or b2573 = 1 or FadR2 = 1; otherwise 0
   inputs: b2573 [cell] (activates), b3912 [cell] (activates), Stringent [env] (activates), FadR2 [cell] (activates)
- b0972 [cell]: level 1 if (b4401 = 1 or b1334 = 1) and b0564 = 1; otherwise 0
   inputs: b0564 [cell] (activates), b1334 [cell] (activates), b4401 [cell] (activates)
- b0973 [cell]: level 1 if (b4401 = 1 or b1334 = 1) and b0564 = 1; otherwise 0
   inputs: b0564 [cell] (activates), b1334 [cell] (activates), b4401 [cell] (activates)
- b0974 [cell]: level 1 if (b4401 = 1 or b1334 = 1) and b0564 = 1; otherwise 0
   inputs: b0564 [cell] (activates), b1334 [cell] (activates), b4401 [cell] (activates)
- b0993 [cell]: level 1 if M_tmao_b = 1; otherwise 0
   inputs: M_tmao_b [b] (activates)
- b0995 [cell]: level 1 if b0993 = 1; otherwise 0
   inputs: b0993 [cell] (activates)
- b0996 [cell]: level 1 if b0995 = 1 or not (b1221 = 1); otherwise 0
   inputs: b1221 [cell] (activates), b0995 [cell] (activates)
- b0997 [cell]: level 1 if b0995 = 1 or not (b1221 = 1); otherwise 0
   inputs: b1221 [cell] (activates), b0995 [cell] (activates)
- b1014 [cell]: level 1 if M_pro__L_b = 1 or b3357 = 1 or b1988 = 1; otherwise 0
   inputs: b1988 [cell] (activates), M_pro__L_b [b] (activates), b3357 [cell] (activates)
- b1015 [cell]: level 1 if M_pro__L_b = 1 or b3357 = 1 or b1988 = 1; otherwise 0
   inputs: b1988 [cell] (activates), M_pro__L_b [b] (activates), b3357 [cell] (activates)
- b1062 [cell]: level 1 if not (M_csn_b = 1) or M_gua_b = 1 or not (b1658 = 1); otherwise 0
   inputs: b1658 [cell] (activates), M_gua_b [b] (activates), M_csn_b [b] (activates)
- b1091 [cell]: level 1 if not (Stringent = 1); otherwise 0
   inputs: Stringent [env] (activates)
- b1092 [cell]: level 1 if not (Stringent = 1); otherwise 0
   inputs: Stringent [env] (activates)
- b1093 [cell]: level 1 if not (Stringent = 1) or b3912 = 1 or b2573 = 1 or FadR2 = 1; otherwise 0
   inputs: b2573 [cell] (activates), b3912 [cell] (activates), Stringent [env] (activates), FadR2 [cell] (activates)
- b1095 [cell]: level 1 if not (Stringent = 1) or b3912 = 1 or b2573 = 1 or FadR2 = 1; otherwise 0
   inputs: b2573 [cell] (activates), b3912 [cell] (activates), Stringent [env] (activates), FadR2 [cell] (activates)
- b1101 [cell]: level 1 if not (b1594 = 1) or not (b0080 = 1); otherwise 0
   inputs: b0080 [cell] (activates), b1594 [cell] (activates)
- b1109 [cell]: level 1 if not (b1334 = 1); otherwise 0
   inputs: b1334 [cell] (activates)
- b1131 [cell]: level 1 if not (b1658 = 1); otherwise 0
   inputs: b1658 [cell] (activates)
- b1187 [cell]: level 1 if M_glc__D_b = 1 or not (M_ac_b = 1); otherwise 0
   inputs: M_glc__D_b [b] (activates), M_ac_b [b] (activates)
- b1189 [cell]: level 1 if M_ala__L_b = 1 and not (b3357 = 1); otherwise 0
   inputs: M_ala__L_b [b] (activates), b3357 [cell] (activates)
- b1190 [cell]: level 1 if (M_ala__L_b = 1 or M_ala__D_b = 1) and b3357 = 1; otherwise 0
   inputs: M_ala__L_b [b] (activates), b3357 [cell] (activates), M_ala__D_b [b] (activates)
- b1197 [cell]: level 1 if b2741 = 1; otherwise 0
   inputs: b2741 [cell] (activates)
- b1207 [cell]: level 1 if not (b1658 = 1); otherwise 0
   inputs: b1658 [cell] (activates)
- b1221 [cell]: level 1 if M_no3_b = 1 or M_no2_b = 1; otherwise 0
   inputs: M_no2_b [b] (activates), M_no3_b [b] (activates)
- b1223 [cell]: level 1 if b1334 = 1 or b1221 = 1; otherwise 0
   inputs: b1334 [cell] (activates), b1221 [cell] (activates)
- b1224 [cell]: level 1 if b1334 = 1 and b1221 = 1; otherwise 0
   inputs: b1334 [cell] (activates), b1221 [cell] (activates)
- b1225 [cell]: level 1 if b1334 = 1 and b1221 = 1; otherwise 0
   inputs: b1334 [cell] (activates), b1221 [cell] (activates)
- b1226 [cell]: level 1 if b1334 = 1 and b1221 = 1; otherwise 0
   inputs: b1334 [cell] (activates), b1221 [cell] (activates)
- b1227 [cell]: level 1 if b1334 = 1 and b1221 = 1; otherwise 0
   inputs: b1334 [cell] (activates), b1221 [cell] (activates)
- b1241 [cell]: level 1 if not (M_o2_b = 1) or not (M_o2_b = 1 and b0080 = 1) or b3261 = 1 or not (b1221 = 1) or b2741 = 1; otherwise 0
   inputs: b3261 [cell] (activates), b2741 [cell] (activates), M_o2_b [b] (activates), b0080 [cell] (activates), b1221 [cell] (activates)
- b1260 [cell]: level 1 if not (b4393 = 1); otherwise 0
   inputs: b4393 [cell] (activates)
- b1261 [cell]: level 1 if not (b4393 = 1); otherwise 0
   inputs: b4393 [cell] (activates)
- b1262 [cell]: level 1 if not (b4393 = 1); otherwise 0
   inputs: b4393 [cell] (activates)
- b1263 [cell]: level 1 if not (b4393 = 1); otherwise 0
   inputs: b4393 [cell] (activates)
- b1264 [cell]: level 1 if not (b4393 = 1); otherwise 0
   inputs: b4393 [cell] (activates)
- b1275 [cell]: level 1 if not (M_cys__L_b = 1); otherwise 0
   inputs: M_cys__L_b [b] (activates)
- b1276 [cell]: level 1 if b4062 = 1; otherwise 0
   inputs: b4062 [cell] (activates)
- b1288 [cell]: level 1 if not (Stringent = 1) or b3912 = 1 or b2573 = 1 or FadR2 = 1; otherwise 0
   inputs: b2573 [cell] (activates), b3912 [cell] (activates), Stringent [env] (activates), FadR2 [cell] (activates)
- b1323 [cell]: level 1 if M_trp__L_b = 1 or M_tyr__L_b = 1 or M_phe__L_b = 1 or M_phe__L_b = 2; otherwise 0
   inputs: M_trp__L_b [b] (activates), M_tyr__L_b [b] (activates), M_phe__L_b [b] (activates)
- b1334 [cell]: level 1 if not (M_o2_b = 1); otherwise 0
   inputs: M_o2_b [b] (activates)
- b1384 [cell]: level 1 if b3357 = 1; otherwise 0
   inputs: b3357 [cell] (activates)
- b1385 [cell]: level 1 if b1384 = 1; otherwise 0
   inputs: b1384 [cell] (activates)
- b1386 [cell]: level 1 if b1385 = 1; otherwise 0
   inputs: b1385 [cell] (activates)
- b1474 [cell]: level 1 if b1334 = 1 or b1221 = 1; otherwise 0
   inputs: b1334 [cell] (activates), b1221 [cell] (activates)
- b1475 [cell]: level 1 if b1334 = 1 or b1221 = 1; otherwise 0
   inputs: b1334 [cell] (activates), b1221 [cell] (activates)
- b1476 [cell]: level 1 if b1334 = 1 or b1221 = 1; otherwise 0
   inputs: b1334 [cell] (activates), b1221 [cell] (activates)
- b1493 [cell]: level 1 if not (R_BIOMASS_Ecoli = 2) or pH = 0; otherwise 0
   inputs: R_BIOMASS_Ecoli [b] (activates), pH [env] (activates)
- b1519 [cell]: level 1 if not (R_BIOMASS_Ecoli = 2); otherwise 0
   inputs: R_BIOMASS_Ecoli [b] (activates)
- b1521 [cell]: level 1 if not (b3094 = 1); otherwise 0
   inputs: b3094 [cell] (activates)
- b1524 [cell]: level 1 if not (M_glc__D_b = 1) or (M_nh4_b = 1 or M_nh4_b = 2) and not (b3357 = 1); otherwise 0
   inputs: M_glc__D_b [b] (activates), M_nh4_b [b] (activates), b3357 [cell] (activates)
- b1531 [cell]: level 1 if Salicylate = 1; otherwise 0
   inputs: Salicylate [env] (activates)
- b1594 [cell]: level 1 if not (M_glc__D_b = 1); otherwise 0
   inputs: M_glc__D_b [b] (activates)

This is covert2004 (SBML model, repository kthuillier/regulated-metabolic-models). (part 2 of 4)